EC 2.3.1.B33: chlorogenate caffeoyltransferase (BRENDA)
Reaction: 2 chlorogenic acid = 1,5-dicaffeoylquinic acid + quinate
Class: Transferases > Acyltransferases > Transferring groups other than aminoacyl groups
Synonyms: CCT, chlorogenate:chlorogenate transferase

Moglia, A.; Lanteri, S.; Comino, C.; Hill, L.; Knevitt, D.; Cagliero, C.; Rubiolo, P.; Bornemann, S.; Martin, C. Dual catalytic activity of hydroxycinnamoyl-coenzyme A quinate transferase from tomato allows it to moonlight in the synthesis of both mono- and dicaffeoylquinic acids (2014), Plant Physiol., 166, 1777-1787.
Organisms: Solanum lycopersicum
Protein: HQT (Q70G32) (bifunctional enzyme, displays hydroxycinnamoyl-Coenzyme A:quinate hydroxycinnamoyl transferase activity and chlorogenate:chlorogenate transferase activity)
Natural substrates and products: 2 chlorogenic acid => 1,5-dicaffeoylquinic acid + quinate (reaction is irreversible; product: products are 1,5-dicaffeoylquinic acid, 3,5-dicaffeoylquinic acid and 4,5-dicaffeoylquinic acid); 2 chlorogenic acid => 3,5-dicaffeoylquinic acid + quinate (reaction is irreversible; product: products are 1,5-dicaffeoylquinic acid, 3,5-dicaffeoylquinic acid and 4,5-dicaffeoylquinic acid); 2 chlorogenic acid => 4,5-dicaffeoylquinic acid + quinate (reaction is irreversible; product: products are 1,5-dicaffeoylquinic acid, 3,5-dicaffeoylquinic acid and 4,5-dicaffeoylquinic acid)
Cofactors: no cofactor required
Metals and ions: Mg2+ (slight increase in activity)
Activators (+): dithiothreitol (slight increase in activity)
KM: 19 mM for chlorogenic acid (pH 4.0, 30°C)
Specific activity: 22.3 µmol/min/mg (pH 4.0, 30°C)
Localisation: cytoplasm (enzyme catalyzes different reactions in different compartments); vacuole (enzyme catalyzes different reactions in different compartments)
Source tissue: fruit (increase in CCT activity is observed during ripening, reaching a maximum in the peel of red fruit)
Variants: H276Y (58% of wild-type activity for production of dicaffeoylquinic acids, 92% of wild-type hydroxycinnamoyltranferase activity)
pH optimum: 4
Crystal structure: homology modeling based on structure 4KEC of Sorghum bicolor hydroxycinnamoyl-coenzyme A transferase
Cloning: expression in Escherichia coli
Names used: CCT; chlorogenate:chlorogenate transferase

Petersen, M. Hydroxycinnamoyltransferases in plant metabolism (2016), Phytochem. Rev., 15, 699-727 .
Organisms: Solanum lycopersicum
Protein: HQT (Q70G32)
Natural substrates and products: 2 chlorogenic acid <=> 1,5-dicaffeoylquinic acid + quinate
Substrates and products: 2 chlorogenic acid <=> 1,5-dicaffeoylquinic acid + quinate (chlorogenate acts as donor and acceptor substrate); caffeoyl-CoA + chlorogenic acid -> 1,5-dicaffeoylquinic acid + CO2 (caffeoyl-CoA acts as donor substrate, chlorogenate acts as acceptor substrate); the enzyme is bifunctional and shows chlorogenate caffeoyltransferase (CCT) as well as quinate O-hydroxycinnamoyltransferase (HQT, EC 2.3.1.99) activity
Function: physiological function (the enzyme is bifunctional and shows chlorogenate caffeoyltransferase (CCT) as well as quinate O-hydroxycinnamoyltransferase (HQT, EC 2.3.1.99) activity. The enzyme also has a dual localisation and is active as HQT in the cytosol and as chlorogenate:chlorogenate hydroxycinnamoyltransferase (CCT) in the vacuole. The rather low affinity of CCT towards chlorogenate can be overcome by the high chlorogenic acid concentration usually found in the vacuole)
Localisation: vacuole
Names used: CCT; chlorogenate:chlorogenate hydroxycinnamoyltransferase; see also EC 2.3.1.99